# Cetyl palmitate (NF)
KEGG drug D08888

[Properties]
* Formula: C32H64O2
* Exact mass: 480.4906
* Mol weight: 480.8494

[Efficacy]
* Pharmaceutic aid (ointment base)

[Cross-references]
* CAS: 540-10-3
* PubChem: 96025571
* ChEBI: 75584
* LigandBox: D08888
* NIKKAJI: J65.556B
